Pathogenetic mechanisms of WT1 in AML
Multifaceted functions of the Wilms tumor 1 protein: From its expression in various malignancies to targeted therapy. Qing Nian, et al. Transl Oncol. 2025 Feb;52(NA). PMC11700300, F2

The pathogenetic mechanisms of WT1 in AML. WT1 mutations regulate the expression of BCL2 and CCNA, promoting leukemic stem cell (LSC) proliferation and accelerating the progression of AML. Additionally, WT1 influences the Wnt/β-catenin signaling pathway, reducing MYC and CCND expression, which leads to cell cycle dysregulation and facilitates AML development. WT1 mutations also induce TET2 dysregulation, activating MEG3 and causing aberrant expression of the WT1-MEG3 axis, thereby promoting AML. Furthermore, heterozygous or haploinsufficient deletions of WT1 contribute to the pathogenesis of AML

Text mining of the figure suggests these Homo sapiens genes: BCL2, WT1, CCNA1, CCND1, MYC, TET2, MEG3
